# 8-demethyl-8-(2-methoxy-alpha-L-rhamnosyl)tetracenomycin-C 3'-O-methyltransferase
EC 2.1.1.306
Class: Transferases > Transferring one-carbon groups > Methyltransferases
Systematic name: S-adenosyl-L-methionine:8-demethyl-8-(2-methoxy-alpha-L-rhamnosyl)tetracenomycin-C 3'-O-methyltransferase
Also called: ElmMII

Reaction:
- S-adenosyl-L-methionine + 8-demethyl-8-(2-O-methyl-alpha-L-rhamnosyl)tetracenomycin C = S-adenosyl-L-homocysteine + 8-demethyl-8-(2,3-di-O-methyl-alpha-L-rhamnosyl)tetracenomycin C

Reactions in KEGG:
- S-Adenosyl-L-methionine + 8-Demethyl-8-(2-O-methyl-alpha-L-rhamnosyl)tetracenomycin C <=> S-Adenosyl-L-homocysteine + 8-Demethyl-8-(2,3-di-O-methyl-alpha-L-rhamnosyl)tetracenomycin C (R10957)

Substrates:
- S-adenosyl-L-methionine; 8-demethyl-8-(2-O-methyl-alpha-L-rhamnosyl)tetracenomycin C

Products:
- S-adenosyl-L-homocysteine; 8-demethyl-8-(2,3-di-O-methyl-alpha-L-rhamnosyl)tetracenomycin C

Pathways:
- Biosynthesis of type II polyketide products (map01057)
- Metabolic pathways (map01100)
- Biosynthesis of secondary metabolites (map01110)

Comment:
- The enzyme from the bacterium Streptomyces olivaceus is involved in the biosynthesis of the polyketide elloramycin.

Orthologs:
- 8-demethyl-8-(2-methoxy-alpha-L-rhamnosyl)tetracenomycin-C 3'-O-methyltransferase (elmMII, K19568)

History:
- EC 2.1.1.306 created 2014

References:
- Patallo EP et al. Deoxysugar methylation during biosynthesis of the antitumor polyketide elloramycin by Streptomyces olivaceus. Characterization of three methyltransferase genes. J Biol Chem 276:18765-74 (2001) PMID:11376004
